Peptides-with-pro-in-3rd-position (cpd27841) in ModelSEED biochemistry

formula C11H15N4O4R4, charge 1; SMILES *C(=O)[C@H](*)NC(=O)[C@@H]1CCCN1C(=O)[C@H](*)NC(=O)[C@H](*)[NH3+]

Synonyms: Xaa-Xaa-Pro-Yaa-; a Xaa-Xaa-Pro tripeptidyl-peptidase substrate; a peptide with proline in the third position

MetaCyc Peptides-with-pro-in-3rd-position

Consumed in:
- Peptides-with-pro-in-3rd-position <=> Peptides + Prolyltripeptides (rxn18053, EC 3.4.14.12)
- H2O + Peptides-with-pro-in-3rd-position <=> N-Terminal amino acid + Prolyltripeptides (rxn44323, EC 3.4.14.12)